Organism: Pseudomonas paraeruginosa (strain DSM 24068 / PA7) (Pseudomonas aeruginosa (strain PA7))

Sub-pathway: L-methionine from L-homocysteine (MetE route)
Step 1 of 1: 5-methyltetrahydropteroyltriglutamate--homocysteine methyltransferase, gene metE (PSPA7_1556), UniProt A6V1K5, EC 2.1.1.14
  5-methyltetrahydropteroyltri-L-glutamate + L-homocysteine = tetrahydropteroyltri-L-glutamate + L-methionine [RHEA:21196]
  Cofactors: Zn(2+)
  Function: Catalyzes the transfer of a methyl group from 5-methyltetrahydrofolate to homocysteine resulting in methionine formation.
  Evidence for the pathway: by sequence model

Sub-pathway: O-succinyl-L-homoserine from L-homoserine
Step 1 of 1: Homoserine O-succinyltransferase, gene metXS (PSPA7_0489), UniProt A6UYJ9, EC 2.3.1.46
  L-homoserine + succinyl-CoA = O-succinyl-L-homoserine + CoA [RHEA:22008]
  Location: Cytoplasm
  Evidence for the pathway: by sequence model

Pathway: L-methionine biosynthesis via de novo pathway (amino-acid biosynthesis) in Pseudomonas paraeruginosa (strain DSM 24068 / PA7) (Pseudomonas aeruginosa (strain PA7)).
